Pathway figure: Degree Adjusted Large-Scale Network Analysis Reveals Novel Putative Metabolic Disease Genes
Paper: Degree Adjusted Large-Scale Network Analysis Reveals Novel Putative Metabolic Disease Genes. Apurva Badkas, et al. Biology (Basel). 2021 Feb;10(2):107. PMC7913176, F4
Automatic matches of the figure's words to Homo sapiens gene names (unchecked): MAEA, RAF1, YWHAZ, TGM2, RANBP9, AR, DTL, OPRM1, COPS5, APP, CENPW, AXL, TGFBR1, NR3C1, TOP2A, GFER, FABP5, EGFR

Caption: Example of significant gene S100A7 in: (a) HPRD and (b) BioGRID; In both the networks, S100A7 is connected to known MD genes. In HPRD, it connects some high-degree nodes such as EGFR. In BioGRID, it connects two clusters that have some important, known MD genes. The presence of APP here is notable since pathway analysis for these significant genes highlights Alzheimer’s disease. (Visualization: Gephi).
